# PLK3 (polo like kinase 3)

Organism: Homo sapiens
Source: PhosphoSitePlus kinase-substrate dataset
Notation: residue and position, then seven residues on each side, with modifiable residues in lower case

Substrates (20):
- NPM1 (nucleophosmin 1): S4 ____MEDsMDMDMsP (in vitro)
- ATF2 (activating transcription factor 2): T69 sVIVADQtPtPtRFL (in vitro); T71 IVADQtPtPtRFLkN (in vitro)
- OCLN (occludin): S471 LDDyREEsEEyMAAA in Occludin_ELL (in vitro)
- CDC25A (cell division cycle 25A): S519 KsKREMYsRLKKL__ (in vitro, mouse kinase); S513 RtWAGEKsKREMYsR (in vitro, mouse kinase); T80 RMGssEstDsGFCLD (in vivo and in vitro)
- CALU (calumenin): S44 kVHNDAQsFDyDHDA (in vitro); T254 GkMDKEEtkDWILPs (in vitro); T60 LGAEEAktFDQLtPE (in vitro); T196 KDIVVQEtMEDIDKN in EF-hand_5 (in vitro); T177 IATkEEFtAFLHPEE (in vitro)
- JUN (Jun proto-oncogene, AP-1 transcription factor subunit): S73 VGLLkLAsPELERLI in Jun (in vivo); S63 kNsDLLtsPDVGLLk in Jun (in vivo)
- VRK1 (VRK serine/threonine kinase 1): S342 DDGkLDLsVVENGGL (in vivo and in vitro)
- PTEN (phosphatase and tensin homolog): S370 TSVtPDVsDNEPDHy (in vivo, mouse kinase); T366 ASSsTSVtPDVsDNE (in vivo, mouse kinase); S370 TSVtPDVsDNEPDHy (in vitro); T366 ASSsTSVtPDVsDNE (in vitro)
- TOP2A (DNA topoisomerase II alpha): T1343 FsDFDEKtDDEDFVP (in vivo and in vitro)
- YWHAE (tyrosine 3-monooxygenase/tryptophan 5-monooxygenase activation protein epsilon): T208 DAIAELDtLsEEsyk in 14-3-3 (in vitro)
- HIF1A (hypoxia inducible factor 1 subunit alpha): S657 EttsATssPYRDTQS (in vivo and in vitro); S576 DDDFQLRsFDQLSPL in HIF-1 (in vivo and in vitro)
- CDC25C (cell division cycle 25C): S191 EDQAEEIsDELMEFs in M-inducer_phosp (in vitro); S198 sDELMEFsLKDQEAK in M-inducer_phosp (in vitro)
- SNCB (synuclein beta): S118 LMEPEGEsYEDPPQE in Synuclein (in vivo and in vitro)
- HSP90AB1 (heat shock protein 90 alpha family class B member 1): S718 LEGDEDAsRMEEVD_ (in vitro)
- CCNB1 (cyclin B1): S133 sPsPMETsGCAPAEE (in vitro)
- TP53 (tumor protein p53): S20 PLsQEtFsDLWkLLP in P53_TAD (in vivo and in vitro)
- CHEK2 (checkpoint kinase 2): S62 sSSGTLSsLEtVstQ (in vitro); S73 VstQELYsIPEDQEP (in vitro)
- SNCA (synuclein alpha): S129 NEAyEMPsEEGyQDy in Synuclein (in vivo and in vitro)
- BCL2L1 (BCL2 like 1): S49 ESEMEtPsAINGNPS (in vivo and in vitro)
- CASP8 (caspase 8): T273 DAGALTTtFEELHFE in Peptidase_C14 (in vivo and in vitro)
